Reaction: delphinidin (MNXM1369088) + 3 H(+) (MNXM1) + 2 NADPH (MNXM738702) = 2 NADP(+) (MNXM5) + (-)-epigallocatechin (MNXM6489)
Mass and charge balanced.
Compounds:
- delphinidin (MNXM1369088; chebi:144775), C15H9O7, charge -1, SMILES [O-]C1=CC2=C([O-])C=C(O)C=C2[O+]=C1C1=CC(O)=C(O)C(O)=C1
- H(+) (MNXM1; mnx:PROTON), H, charge 1, SMILES [H+]
- NADPH (MNXM738702; chebi:57783), C21H26N7O17P3, charge -4, SMILES NC(=O)C1=CN([C@@H]2O[C@H](COP(=O)([O-])OP(=O)([O-])OC[C@H]3O[C@@H](N4C=NC5=C4N=CN=C5N)[C@H](OP(=O)([O-])[O-])[C@@H]3O)[C@@H](O)[C@H]2O)C=CC1
- NADP(+) (MNXM5; chebi:58349), C21H25N7O17P3, charge -3, SMILES NC(=O)C1=CC=C[N+]([C@@H]2O[C@H](COP(=O)([O-])OP(=O)([O-])OC[C@H]3O[C@@H](N4C=NC5=C4N=CN=C5N)[C@H](OP(=O)([O-])[O-])[C@@H]3O)[C@@H](O)[C@H]2O)=C1
- (-)-epigallocatechin (MNXM6489; chebi:42255), C15H14O7, charge 0, SMILES OC1=CC2=C(C[C@@H](O)[C@@H](C3=CC(O)=C(O)C(O)=C3)O2)C(O)=C1

The same reaction in each source database:
- KEGG: (-)-Epigallocatechin + 2 NADP+ <=> Delphinidin + 2 NADPH + H+
- MetaCyc: (-)-epigallocatechin + 2 NADP+ <= delphinidin + 2 NADPH + 3 H+

Names: flavan-3-ol:NADP+ oxidoreductase; anthocyanidin reductase [(2R,3R)-flavan-3-ol-forming]
EC numbers: 1.3.1.77 (anthocyanidin reductase [(2R,3R)-flavan-3-ol-forming])
Source identifiers: KEGG R06543, MetaCyc RXN-9723
MetaNetX MNXR195933
